# The G-Protein αβγ Complex (GPC) Family (TC 8.A.92)

Transporter Classification Database family. Class 8: Accessory Factors Involved in Transport; subclass 8.A: Auxiliary transport proteins. 22 transport systems.

8.A.92.1.1  G-protein α, β, and γ subunits. Guanine nucleotide-binding proteins (G proteins) are modulators or transducers in various transmembrane signaling systems including transporters (channels and carriers) (see Family description). G protein subunit beta1 plays a role in regulating transmembrane signal transduction, but it also facilitates influenza A virus replication by promoting the nuclear import of the RNA polymerase subunit, PB2 (Zheng et al. 2022).
Example: G-protein α, β, and γ subunits of Homo sapiens [.]
Proteins: GNAS (P63092) - Guanine nucleotide-binding protein G(s) subunit alpha isoforms short - Homo sapiens (Human) - Cell membrane / Lipid-anchor; GNB1 (P62873) - Guanine nucleotide-binding protein G(I)/G(S)/G(T) subunit beta-1 - Homo sapiens (Human); GNGT2 (O14610) - Guanine nucleotide-binding protein G(I)/G(S)/G(O) subunit gamma-T2 - Homo sapiens (Human)
Structures: 4KFM, 4PNK, 5HE0, 5HE1, 5HE2, 5HE3, 5UKK, 5UKL, 5UKM, 5UZ7, 6B3J, 6CRK, 6D9H, 6DDE, 6DDF, 6E3Y, 6EG8, 6G79, 6GDG, 6KPF, 6KPG, 6LFM, 6LFO, 6LI3, 6LMK, 6LML, 6M1H, 6M1I, 6M8S, 6N4B, 6NI3, 6NIY, 6OIJ, 6OIK, 6OMM, 6ORV, 6OS9, 6OSA, 6OT0, 6P9X, 6P9Y, 6PB0, 6PB1, 6PT0, 6UUN, 6UUS, 6UVA, 6VCB, 6VMS, 6VN7, 6WHC, 6WI9, 6WPW, 6WZG, 6X18, 6X19, 6X1A, 7C2E, 7CFM, 7CFN, 5G53, 5VAI, 6AU6, 6E67, 6LPB, 7BW0, 7BZ2

8.A.92.1.2  G-protein complex with subunits α, β, γ1 and γ2. Guanine nucleotide-binding proteins (G proteins) are involved as a modulator or transducer in various transmembrane signaling systems. The beta and gamma chains are required for the GTPase activity, for replacement of GDP by GTP, and for G protein-effector interaction (Mudgil et al. 2009).
Example: G-protein heterotrimeric complex of Arabidopsis thaliana (Mouse-ear cress)
Proteins: GPA1 (P18064) - Guanine nucleotide-binding protein alpha-1 subunit - Arabidopsis thaliana (Mouse-ear cress); GB1 (P49177) - Guanine nucleotide-binding protein subunit beta - Arabidopsis thaliana (Mouse-ear cress); GG1 (Q9FDX9) - Guanine nucleotide-binding protein subunit gamma 1 - Arabidopsis thaliana (Mouse-ear cress); GG2 (Q93V47) - Guanine nucleotide-binding protein subunit gamma 2 - Arabidopsis thaliana (Mouse-ear cress)
Structures: 2XTZ

8.A.92.1.3  G-protein subunits α, β1, β2 and γ. The exchange of GDP for GTP on the G protein alpha subunit alters its interaction with the G protein beta subunit, leading to dissociation of the G protein beta-gamma dime. The dissociated subunits activate downstream effectors.
Example: G-protein subunits α, β, and γ of Saccharomyces cerevisiae (Baker's yeast)
Proteins: A6ZSQ7 - G protein alpha subunit - Saccharomyces cerevisiae (strain YJM789) (Baker's yeast); A6ZQ42 - G protein gamma subunit - Saccharomyces cerevisiae (strain YJM789) (Baker's yeast); ASC1 (P38011) - Small ribosomal subunit protein RACK1 - Saccharomyces cerevisiae (strain ATCC 204508 / S288c) (Baker's yeast)
Structures: 1TRJ, 3FRX, 3J6X, 3J6Y, 3J77, 3J78, 3RFG, 3RFH, 4U3M, 4U3N, 4U3U, 4U4N, 4U4O, 4U4Q, 4U4R, 4U4U, 4U4Y, 4U4Z, 4U50, 4U51, 4U52, 4U53, 4U55, 4U56, 4U6F, 4V6I, 4V7R, 4V88, 4V8Y, 4V8Z, 5DAT, 5DC3, 5DGE, 5DGF, 5DGV, 5FCI, 5FCJ, 5I4L, 5JUO, 5JUP, 5JUS, 5JUT, 5JUU, 5LYB, 5M1J, 5MC6, 5MEI, 5NDG, 5NDV, 5NDW, 5OBM, 5ON6, 5TBW, 5TGA, 5TGM, 6FAI, 6GQ1, 6GQB, 6GQV, 6HHQ, 6I7O, 6Q8Y, 6RBE, 6S47, 6SNT, 6SV4, 6T4Q, 6T7I, 6T7T, 6T83, 6TB3, 6TNU, 6XIQ, 6XIR, 6Z6J, 6Z6K, 6ZVI

8.A.92.1.4  Receptor of activated protein C kinase 1 of 317 aas and 0 TMSs. Scaffolding protein involved in the recruitment, assembly and/or regulation of a variety of signaling molecules. It is nvolved in PKC-dependent translocation of ADAM12 to the cell membrane and promotes ubiquitination and proteasome-mediated degradation of proteins such as CLEC1B and HIF1A. It is required for VANGL2 membrane localization, inhibits Wnt signaling, and regulates cellular polarization and oriented cell division during gastrulation. It regulates internalization of the muscarinic receptor CHRM2 and promotes apoptosis by increasing oligomerization of BAX while disrupting the interaction of BAX with the anti-apoptotic factor BCL2L. It inhibits TRPM6 channel activity and regulates cell surface expression of some GPCRs. Involved in the transport of ABCB4 from the Golgi to the apical bile canalicular membrane (Ikebuchi et al. 2009).
Example: Receptor of Homo sapiens
Protein: RACK1 (P63244) - Small ribosomal subunit protein RACK1 - Homo sapiens (Human) - Cell membrane / Peripheral membrane protein
Structures: 4AOW, 4UG0, 4V6X, 5A2Q, 5AJ0, 5FLX, 5LKS, 5OA3, 5T2C, 5VYC, 6EK0, 6FEC, 6G18, 6G51, 6G53, 6G5H, 6G5I, 6IP5, 6IP6, 6IP8, 6OLE, 6OLF, 6OLG, 6OLI, 6OLZ, 6OM0, 6OM7, 6QZP, 6Y0G, 6Y2L, 6Y57, 6YBS, 6Z6L, 6Z6M, 6Z6N, 6ZLW, 6ZM7, 6ZME, 6ZMI, 6ZMO, 6ZMT, 6ZN5, 6ZOJ, 6ZOL, 6ZON, 6ZP4, 6ZVH

8.A.92.1.5  Guanine nucleotide-binding protein, subunit alpha-11, GNA11 of 359 aas. It is a modulator or transducers of various transmembrane signaling systems. It may alter the firing of noradrenergic neurons (Key et al. 2019).
Example: GNA11 of Homo sapiens
Protein: GNA11 (P29992) - Guanine nucleotide-binding protein subunit alpha-11 - Homo sapiens (Human) - Cell membrane / Lipid-anchor
Structures: 6OIJ

8.A.92.1.6  Uncharacterized protein of 842 aas and 1 N-terminal TMS.
Example: UP of Botryotinia calthae
Protein: TEY43933.1 - hypothetical protein BOTCAL_0360g00070 - Botryotinia calthae

8.A.92.1.7  Beta2-adrenaline receptor, β2AR or GNB2, of 340 aas (Hilger et al. 2020). It is 91% identical to GNB1 (TC# 8.A.92.1.1). This protein seems to consist of several internal WD40 repeats of about 45 aas.
Example: GNB2 of Homo sapiens
Protein: GNB2 (P62879) - Guanine nucleotide-binding protein G(I)/G(S)/G(T) subunit beta-2 - Homo sapiens (Human) - Cytoplasm

8.A.92.1.8  NACHT domain-containing protein of 1406 aas and 1 central TMS.
Example: NACHT domain protein of Chloroflexi bacterium
Protein: MBI4675618 - MBI4675618.1 NACHT domain-containing protein - Chloroflexi bacterium

8.A.92.1.9  SEC12-like protein 1 isoform X1 of 388 aas and one C-terminal TM
Example: SEC12 of Camellia sinensis
Protein: XP_028092416.1 - SEC12-like protein 1 isoform X1 - Camellia sinensis - 1 TMS

8.A.92.1.10  SEC12 of 417 aas and 3 TMSs, one N-terminal and two near the C-terminus.
Example: SEC12 of Homo sapiens
Protein: PREB (Q9HCU5) - Guanine nucleotide-exchange factor SEC12 - Homo sapiens (Human) - 3 TMS - Endoplasmic reticulum membrane / Single-pass membrane protein

8.A.92.1.11  Apoptotic protease-activating factor 1, APAF-1, of 1248 aas. Oligomeric Apaf-1 mediates the cytochrome c-dependent autocatalytic activation of pro-caspase-9 (Apaf-3), leading to the activation of caspase-3 and apoptosis. This activation requires ATP. Isoform 6 is less effective in inducing apoptosis (Hu et al. 1999, Ogawa et al. 2003). Physiological concentrations of calcium ions negatively affect the assembly of apoptosome by inhibiting nucleotide exchange in the monomeric form.
Example: APAF-1 of Homo sapiens
Protein: APAF1 (O14727) - Apoptotic protease-activating factor 1 - Homo sapiens (Human) - Cytoplasm

8.A.92.1.12  Katanin p80 WD40 hydrophilic repeat-containing subunit B1 homologue of 823 aas and 2 - 3 N-terminal TMSs plus 2-3 possible C-terminal TMSs. May participate in a complex which severs microtubules in an ATP-dependent manner. Microtubule severing may promote rapid reorganization of cellular microtubule arrays. This protein has at least 4 repeats of about 42 aas (WD40). The protein is an AAA ATPase which targets centrosomes (Hartman et al. 1998). p80 katanin is targeted to spindle poles through a combination of direct microtubule binding by the p60 subunit and through interactions between the WD40 domain and an unknown protein (McNally et al. 2000).
Example: Katanin of Arabidopsis thaliana (Mouse-ear cress)
Protein: KTN80.3 (Q9FT96) - Katanin p80 WD40 repeat-containing subunit B1 homolog KTN80.3 - Arabidopsis thaliana (Mouse-ear cress) - 2 TMS - Cytoplasm

8.A.92.1.13  Dmx-like protein 2, DMXL2 or Rabconnectin-3, of 3036 aas. It is a component of intercellular desmosome junctions and plays a role in stratified epithelial integrity and cell-cell adhesion by promoting desmosome assembly. It also functions as an effector in the TP53-dependent apoptotic pathway. DMXL2, a gene encoding the rabconnectin-3α vesicular protein, is present in human subjects with mental retardation and neuroendocrine impairment of reproduction (Wahab et al. 2017). Rabconnectin-3 complexes of higher eukaryotes regulate acidification of organelles such as lysosomes and endosomes by facilitating V-ATPase assembly (Jaskolka et al. 2021).
Example: DMXL2 of Homo sapiens
Protein: DMXL2 (Q8TDJ6) - DmX-like protein 2 - Homo sapiens (Human) - Cytoplasmic vesicle / Peripheral membrane protein

8.A.92.1.14  Cell division cycle protein 20 homolog of 499 aas and 0 TMSs. The CDC20-APC/C complex positively regulates the formation of synaptic vesicle clustering at active zone to the presynaptic membrane in postmitotic neurons (Yang et al. 2009). CDC20 is differentially expressed in glioma (Xu et al. 2020).
Example: CDC20 of Homo sapiens
Protein: CDC20 (Q12834) - Cell division cycle protein 20 homolog - Homo sapiens (Human) - 1 TMS - Cytoplasm
Structures: 4GGA, 4GGC, 4GGD, 4N14, 5G04, 5KHR, 5KHU, 5LCW, 6F0X, 6Q6G, 6Q6H, 6TLJ

8.A.92.1.15  Heteromeric 7 TMS glucose receptors coupled with two large G-proteins, Ras1 and Ras2 of 309 and 3322 aas, respectively, both with 1 N-terminal TMS. One subunit is called the guanine nucleotide-binding protein, alpha-2 subunit, Gpa2 of 449 aas and 6 - 8 TMSs, and the other is called the guanine nucleotide binding protein, GPR1, of 961 aas and 6 - 8 TMSs. They comprise a hetero-tri- or tetra-meric guanine nucleotide-binding protein (G protein) complex, involved in glucose-induced cAMP signaling. These two cognate transmembrane G-protein receptors bind to each other, which sense extracellular carbon sources, and activate cAMP-PKA signaling to govern diploid pseudohyphal differentiation and haploid invasive growth. The G protein beta-mimic proteins, GPB1 (Q08886) and GPB2 (P39717) inhibit GPA2-GPR1 coupling, probably to reduce signaling in the absence of glucose (Versele et al. 1999; Harashima and Heitman 2005). The S. cerevisiae Ras proteins, amoung other things, modulate the activity of the adenylate cyclase catalytic subunit and therefore alter the biosynthesis of cyclic-AMP. A multi-omics analysis of multiple glucose-sensing receptor systems in yeast has appeared (Li et al. 2022).
Example: Gpr1/Gpa2 with Ras1 and/or Ras2 of Saccharomyces cerevisiae
Proteins: GPA2 (P10823) - Guanine nucleotide-binding protein alpha-2 subunit - Saccharomyces cerevisiae (strain ATCC 204508 / S288c) (Baker's yeast) - Cell membrane / Lipid-anchor / Cytoplasmic side; GPR1 (Q12361) - G protein-coupled receptor GPR1 - Saccharomyces cerevisiae (strain ATCC 204508 / S288c) (Baker's yeast) - 6 TMS; RAS1 (P01119) - Ras-like protein 1 - Saccharomyces cerevisiae (strain ATCC 204508 / S288c) (Baker's yeast) - 1 TMS; RAS2 (P01120) - Ras-like protein 2 - Saccharomyces cerevisiae (strain ATCC 204508 / S288c) (Baker's yeast) - 1 TMS - Cell membrane / Lipid-anchor

8.A.92.1.16  WD repeat-containing protein 47, WDR47, of 919 aas and 0 TMSs. RUSC2 and WDR47 oppositely regulate kinesin-1-dependent distribution of ATG9A to the cell periphery (Guardia et al. 2021).
Example: WDR47 of Homo sapiens
Protein: WDR47 (O94967) - WD repeat-containing protein 47 - Homo sapiens (Human) - Cytoplasm

8.A.92.1.17  FBXL20 protein of 436 aas and 1 N-terminal TMS. An N-terminal region is similar in sequence to that of TC# 8.A.92.1.6. It promotes synaptic impairment in depression disorder by degrading vesicle-associated proteins (Wang et al. 2024).
Example: FBXL20 of Homo sapiens
Protein: FBXL20 (Q96IG2) - F-box/LRR-repeat protein 20 - Homo sapiens (Human) - Cytoplasm

8.A.92.1.18  DmrI1 of 3027 aas and possibly several TMSs throughout its length. (see 8.A.92.1.13 for the description of DmrI2. Dmxl1 Is an essential mammalian gene that is required for V-ATPase assembly and function in vivo (Eaton et al. 2024).
Example: DmrI1 of Homo sapiens
Substrates: protein
Protein: DMXL1 (Q9Y485) - DmX-like protein 1 - Homo sapiens (Human)

8.A.92.1.19  RhoA GTPase of 193 aas. A small GTPase which cycles between an active GTP-bound and an inactive GDP-bound state. It mainly associated with the cell cytoskeleton; in the active state it binds to a variety of effector proteins to regulate cellular responses such as cytoskeletal dynamics, cell migration and cell cycle (Wei et al. 2013). It regulates KCNA2 potassium channel activity by reducing its location at the cell surface in response to CHRM1 activation; promotes KCNA2 endocytosis (Stirling et al. 2009). Differential regulation of Cx43 and Cx26 hemichannels and gap junction channels by RhoA GTPase and the actin cytoskeleton has been observed (Jara et al. 2024).
Example: RhoA of Homo sapiens
Protein: RHOA (P61586) - Transforming protein RhoA - Homo sapiens (Human) - 1 TMS - Cell membrane / Lipid-anchor / Cytoplasmic side

8.A.92.1.20  Sof1 (DCA13) of 489 aas; involved in ribosomal RNA processing and
Example: Sof1 of Saccharomyces cerevisiae (Baker's yeast)
Protein: SOF1 (P33750) - Protein SOF1 - Saccharomyces cerevisiae (strain ATCC 204508 / S288c) (Baker's yeast) - Nucleus

8.A.92.1.21  
Protein: FBXW7 (Q969H0) - F-box/WD repeat-containing protein 7 - Homo sapiens (Human)

8.A.92.1.22  
Protein: AAH67132.1